Angptl8 (MGI:MGI:3643534)
Organism: Mus musculus
Type: Gene Ontology causal activity model

Annotated activities:
- Angptl8 acts causally upstream of or within fat cell differentiation [mutant phenotype: PMID 22569073]
- Angptl8 acts causally upstream of or within regulation of lipoprotein metabolic process [sequence orthology: GO_REF:0000008]
- Angptl8 acts causally upstream of or within cell maturation (results in maturation of sperm) [mutant phenotype: PMID 22569073]
- Angptl8 acts causally upstream of or within regulation of lipid metabolic process [mutant phenotype: PMID 22569073]
- Angptl8 acts causally upstream of or within triglyceride homeostasis [sequence orthology: GO_REF:0000008]
- Angptl8 acts causally upstream of or within positive regulation of protein processing [sequence orthology: GO_REF:0000008]